eptA
Escherichia coli K-12 MG1655, RegulonDB 14.5

Location: 4333947-4335590, reverse strand
Promoter sequences: the transcription start is the capital letter

Genes in order:
1. eptA (b4114): phosphoethanolamine transferase EptA

Transcription units:
- eptA; activated by BasR-phosphorylated; repressed by Nac. Weak evidence.
